A mathematical model (Mammalia)

Compartments: cell (size 1) GO:0005623

Species
- Mb: symbol species_0; initial 0; CHEBI:33699
- Bc: symbol species_1; initial 0; UniProt O00327 BMAL1
- Bcp: symbol species_2; initial 0; UniProt O00327 BMAL1
- Bn: symbol species_3; initial 0; UniProt O00327 BMAL1
- Cc: symbol species_4; initial 0; UniProt Q16526 CRY1; UniProt Q8IV71 CRY2
- Mc: symbol species_5; initial 0; CHEBI:33699
- Ccp: symbol species_6; initial 0; UniProt Q16526 CRY1; UniProt Q8IV71 CRY2
- Mp: symbol species_7; initial 0; CHEBI:33699
- Pc: symbol species_8; initial 0; UniProt O15534 PER1; UniProt O15055 PER2; UniProt P56645 PER3
- Pcp: symbol species_9; initial 0; UniProt O15534 PER1; UniProt O15055 PER2; UniProt P56645 PER3
- PCc: symbol species_10; initial 0; UniProt O15534 PER1; UniProt Q16526 CRY1; UniProt P56645 PER3; UniProt Q8IV71 CRY2
- PCcp: symbol species_11; initial 0; UniProt O15534 PER1; UniProt Q16526 CRY1; UniProt P56645 PER3; UniProt Q8IV71 CRY2
- PCn: symbol species_12; initial 0; UniProt O15534 PER1; UniProt Q16526 CRY1; UniProt P56645 PER3; UniProt Q8IV71 CRY2
- Bnp: symbol species_13; initial 0; UniProt O00327 BMAL1
- PCnp: symbol species_14; initial 0; UniProt O15534 PER1; UniProt Q16526 CRY1; UniProt O15055 PER2; UniProt P56645 PER3; UniProt Q8IV71 CRY2
- In: symbol species_15; initial 0
- Mr: symbol species_16; initial 0; CHEBI:33699
- Rc: symbol species_17; initial 0; UniProt Q6EEZ7
- Rn: symbol species_18; initial 0; UniProt Q6EEZ7

Reactions
1. Mb synthesized: (nothing) => Mb
   modifier: Rn (lowers the rate)
   rate = compartment_0 * function_0(vsb, K, m, species_18)
   with vsb = 1.8, K (Kib) = 1, m = 2
   GO:0045892
2. Mb translated into protein: (nothing) => Bc
   modifier: Mb (raises the rate)
   rate = compartment_0 * function_1(k, species_0)
   with k (ksb) = 0.32
   GO:0006412
3. Mb nonspecific degradation: Mb => (nothing)
   rate = compartment_0 * k1 * species_0
   with k1 (kdmb) = 0.02
   GO:0044257
4. Bc phosphorylation: Bc => Bcp
   rate = compartment_0 * function_2(V, species_1, Km)
   with V (V1b) = 1.4, Km (Kp) = 1.006
   GO:0006468
5. Bc transfered from cytosolic to nuclear: Bc <=> Bn
   rate = compartment_0 * (k1 * species_1 - k2 * species_3)
   with k1 (k5) = 0.8, k2 (k6) = 0.4
   GO:0000060
6. Mc translated into protein: (nothing) => Cc
   modifier: Mc (raises the rate)
   rate = compartment_0 * function_1(k, species_5)
   with k (ksc) = 3.2
   GO:0006412
7. Mc nonspecific degradation: Mc => (nothing)
   rate = compartment_0 * k1 * species_5
   with k1 (kdmc) = 0.02
   GO:0044257
8. Cc phosphorylation: Cc => Ccp
   rate = compartment_0 * function_2(V, species_4, Km)
   with V (V1c) = 1.2, Km (Kp) = 1.006
   GO:0006468
9. Ccp specific degradation: Ccp => (nothing)
   rate = compartment_0 * function_2(V, species_6, Km)
   with V (vdcc) = 1.4, Km (Kd) = 0.3
   GO:0008233
10. Mp synthesis: (nothing) => Mp
   modifier: Bn (raises the rate)
   rate = compartment_0 * function_3(Vs, species_3, n, K)
   with Vs (vsp) = 2.4, n = 2, K (Kap) = 0.6
   GO:0045893
11. Mp translated into protein: (nothing) => Pc
   modifier: Mp (raises the rate)
   rate = compartment_0 * function_1(k, species_7)
   with k (ksp) = 1.2
12. Pcp specific degradation: Pcp => (nothing)
   rate = compartment_0 * function_2(V, species_9, Km)
   with V (vdpc) = 3.4, Km (Kd) = 0.3
   GO:0008233
13. Pc phospholation: Pc => Pcp
   rate = compartment_0 * function_2(V, species_8, Km)
   with V (V1p) = 9.6, Km (Kp) = 1.006
   GO:0006468
14. Cc and Pc produce PCc: Cc + Pc <=> PCc
   rate = compartment_0 * (k1 * species_4 * species_8 - k2 * species_10)
   with k1 (k3) = 0.8, k2 (k4) = 0.4
   GO:0043623
15. PCc phospholation: PCc => PCcp
   rate = compartment_0 * function_2(V, species_10, Km)
   with V (V1pc) = 2.4, Km (Kp) = 1.006
   GO:0006468
16. PCcp specific degradation: PCcp => (nothing)
   rate = compartment_0 * function_2(V, species_11, Km)
   with V (vdpcc) = 1.4, Km (Kd) = 0.3
   GO:0008233
17. PCc transfered into nuclear: PCc <=> PCn
   rate = compartment_0 * (k1 * species_10 - k2 * species_12)
   with k1 = 0.8, k2 = 0.4
   GO:0000060
18. PCnp nonspecific degradation: PCnp => (nothing)
   rate = compartment_0 * k1 * species_14
   with k1 (kdn) = 0.02
   GO:0044257
19. Bcp nonspecific degradation: Bcp => (nothing)
   rate = compartment_0 * k1 * species_2
   with k1 (kdn) = 0.02
   GO:0044257
20. Bnp nonspecific degradation: Bnp => (nothing)
   rate = compartment_0 * k1 * species_13
   with k1 (kdn) = 0.02
   GO:0044257
21. Mc synthesis: (nothing) => Mc
   modifier: Bn (raises the rate)
   rate = compartment_0 * function_3(Vs, species_3, n, K)
   with Vs (vsc) = 2.2, n = 2, K (Kac) = 0.6
   GO:0045893
22. PCn phospholation: PCn => PCnp
   rate = compartment_0 * function_2(V, species_12, Km)
   with V (V3pc) = 2.4, Km (Kp) = 1.006
   GO:0006468
23. Mp nonspecific degradation: Mp => (nothing)
   rate = compartment_0 * k1 * species_7
   with k1 (kdmp) = 0.02
   GO:0044257
24. Per_Cry and Clock_Bmal form inactive complex: PCn + Bn <=> In
   rate = compartment_0 * (k1 * species_12 * species_3 - k2 * species_15)
   with k1 (k7) = 1, k2 (k8) = 0.2
   GO:0043623
25. Mb specific degradation: Mb => (nothing)
   rate = compartment_0 * function_2(V, species_0, Km)
   with V (vmb) = 1.3, Km (Kmb) = 0.4
   GO:0008233
26. Mc specific degradation: Mc => (nothing)
   rate = compartment_0 * function_2(V, species_5, Km)
   with V (vmc) = 2, Km (Kmc) = 0.4
   GO:0008233
27. Mp specific degradation: Mp => (nothing)
   rate = compartment_0 * function_2(V, species_7, Km)
   with V (vmp) = 2.2, Km (Kmp) = 0.3
   GO:0008233
28. Pc nonspecific degradation: Pc => (nothing)
   rate = compartment_0 * k1 * species_8
   with k1 (kdn) = 0.02
   GO:0044257
29. Cc nonspecific degradation: Cc => (nothing)
   rate = compartment_0 * k1 * species_4
   with k1 (kdnc) = 0.02
   GO:0044257
30. Pcp nonspecific degradation: Pcp => (nothing)
   rate = compartment_0 * k1 * species_9
   with k1 (kdn) = 0.02
   GO:0044257
31. Ccp nonspecific degradation: Ccp => (nothing)
   rate = compartment_0 * k1 * species_6
   with k1 (kdn) = 0.02
   GO:0044257
32. PCcp nonspecific degradation: PCcp => (nothing)
   rate = compartment_0 * k1 * species_11
   with k1 (kdn) = 0.02
   GO:0044257
33. PCc nonspecific degradation: PCc => (nothing)
   rate = compartment_0 * k1 * species_10
   with k1 (kdn) = 0.02
   GO:0044257
34. PCnp specific degradation: PCnp => (nothing)
   rate = compartment_0 * function_2(V, species_14, Km)
   with V (vdpcn) = 1.4, Km (Kd) = 0.3
   GO:0008233
35. Bc nonspecific degradation: Bc => (nothing)
   rate = compartment_0 * k1 * species_1
   with k1 (kdn) = 0.02
   GO:0044257
36. Bcp specific degradation: Bcp => (nothing)
   rate = compartment_0 * function_2(V, species_2, Km)
   with V (vdbc) = 3, Km (Kd) = 0.3
   GO:0008233
37. Bn phospholation: Bn => Bnp
   rate = compartment_0 * function_2(V, species_3, Km)
   with V (V3b) = 1.4, Km (Kp) = 1.006
   GO:0006468
38. Bnp specific degradation: Bnp => (nothing)
   rate = compartment_0 * function_2(V, species_13, Km)
   with V (vdbn) = 3, Km (Kd) = 0.3
   GO:0008233
39. In nonspecific degration: In => (nothing)
   rate = compartment_0 * k1 * species_15
   with k1 (kdn) = 0.02
   GO:0044257
40. In specific degradation: In => (nothing)
   rate = compartment_0 * function_2(V, species_15, Km)
   with V (vdin) = 1.6, Km (Kd) = 0.3
   GO:0008233
41. Bn nonspecific degradation: Bn => (nothing)
   rate = compartment_0 * k1 * species_3
   with k1 (kdn) = 0.02
   GO:0044257
42. Bcp dephospholation: Bcp => Bc
   rate = compartment_0 * function_2(V, species_2, Km)
   with V (V2b) = 0.2, Km (Kdp) = 0.1
   GO:0006470
43. Bnp dephospholation: Bnp => Bn
   rate = compartment_0 * function_2(V, species_13, Km)
   with V (V4b) = 0.4, Km (Kdp) = 0.1
   GO:0006470
44. Ccp dephospholation: Ccp => Cc
   rate = compartment_0 * function_2(V, species_6, Km)
   with V (V2c) = 0.2, Km (Kdp) = 0.1
   GO:0006470
45. Pcp dephospholation: Pcp => Pc
   rate = compartment_0 * function_2(V, species_9, Km)
   with V (V2p) = 0.6, Km (Kdp) = 0.1
   GO:0006470
46. PCnp dephospholation: PCnp => PCn
   rate = compartment_0 * function_2(V, species_14, Km)
   with V (V4pc) = 0.2, Km (Kdp) = 0.1
   GO:0006470
47. PCn nonspecific degradation: PCn => (nothing)
   rate = compartment_0 * k1 * species_12
   with k1 (kdn) = 0.02
   GO:0044257
48. PCcp dephospholation: PCcp => PCc
   rate = compartment_0 * function_2(V, species_11, Km)
   with V (V2pc) = 0.2, Km (Kdp) = 0.1
   GO:0006470
49. Mr synthesized: (nothing) => Mr
   modifier: Bn (raises the rate)
   rate = compartment_0 * function_3(Vs, species_3, n, K)
   with Vs (vsr) = 1.6, n = 2, K (Kar) = 0.6
   GO:0045893
50. Mr nonspecific degradation: Mr => (nothing)
   rate = compartment_0 * k1 * species_16
   with k1 (kdmr) = 0.02
   GO:0044257
51. Mr specific degradation: Mr => (nothing)
   rate = compartment_0 * function_2(V, species_16, Km)
   with V (vmr) = 1.6, Km (Kmr) = 0.4
   GO:0008233
52. Mr translated into protein: (nothing) => Rc
   modifier: Mr (raises the rate)
   rate = compartment_0 * function_1(k, species_16)
   with k (ksr) = 1.7
   GO:0006412
53. Rc transfered into nuclear: Rc <=> Rn
   rate = compartment_0 * (k1 * species_17 - k2 * species_18)
   with k1 (k9) = 0.8, k2 (k10) = 0.4
   GO:0000060
54. Rc specific degradation: Rc => (nothing)
   rate = compartment_0 * function_2(V, species_17, Km)
   with V (vdrc) = 4.4, Km (Kd) = 0.3
   GO:0008233
55. Rc nonspecific degradation: Rc => (nothing)
   rate = compartment_0 * k1 * species_17
   with k1 (kdn) = 0.02
   GO:0044257
56. Rn specific degradation: Rn => (nothing)
   rate = compartment_0 * function_2(V, species_18, Km)
   with V (vdrn) = 0.8, Km (Kd) = 0.3
   GO:0008233
57. Rn nonspecific degradation: Rn => (nothing)
   rate = compartment_0 * k1 * species_18
   with k1 (kdn) = 0.02
   GO:0044257

Functions
- function_3(Vs, B, n, K) = Vs * B^n / (K^n + B^n)
- function_2(V, substrate, Km) = V * substrate / (Km + substrate)
- function_1(k, mRNA) = k * mRNA
- function_0(vsb, K, m, Bn) = vsb * K^m / (K^m + Bn^m)

This is Leloup2003_CircClock_DD_REV-ERBalpha (BioModels BIOMD0000000074).

Organism: Mammalia
Publication: PMID 12775757
Annotated as: KEGG hsa04710, GO:0042752

This is model in continous darkness (DD) described in the article Toward a detailed computational model for the mammalian circadian clock
This model features the full interlocked negative and positive regulation of Per,Cry,Bmal and REV-ERBalpha. The model exhibits robust oscillations quite independent of the initial conditions for teh parameters given. Each species is assigned zero as initial value, and the graph started at time=120h.
Simulation results could be reproduced using Copasi 4.0.19(development) and roadRunner online.